Automatic matches of the figure's words to Homo sapiens gene names (unchecked): RPL11, RPL5, MDM2

Caption: The 5S RNP Regulates p53 Homeostasis and Its Activation in Response to Nucleolar and p14ARF OverexpressionSchematic overview showing the central role of the 5S RNP in coupling the pathway of ribosome biogenesis to cellular proliferation.
Paper: The 5S RNP Couples p53 Homeostasis to Ribosome Biogenesis and Nucleolar Stress. Katherine E. Sloan, et al. Cell Rep. 2013 Oct 17;5(1):237-247. PMC3808153, F7
Pathway figure: The 5S RNP Regulates p53 Homeostasis and Its Activation in Response to Nucleolar and p14ARF OverexpressionSchematic overview showing the central role of the 5S RNP in coupling the pathway of ribosome biogenesis to cellular proliferation
